DLGAP4 (discs, large (Drosophila) homolog-associated protein 4)
Signalling relations curated in SPIKE. Organism: Homo sapiens.

- Interacts with: FYN [PMID 17474147]; NCK1 [PMID 17474147]; GRB2 [PMID 17474147]; AHSA1 [PMID 17474147]; SRC [PMID 17474147]; CRK [PMID 17474147]; MTTP [PMID 17474147]; BIN1 (Y2H) [PMID 16275660]; RPS27A (Y2H) [PMID 16169070, 17145710]; ABL1 [PMID 17474147]; SLK [PMID 17474147]; NCOA1 [PMID 17474147]; PLK2 (Y2H) [PMID 16169070, 17145710]; UBC (IP) [PMID 16169070]; PIK3R1 [PMID 17474147]; PLP2 (IP) [PMID 16169070]; PPP1R1B (IP) [PMID 16169070]